CDX2: innate immunity interactions
Curated in InnateDB. Organism: Homo sapiens.

CDX2 interacts with CFTR (physical association). electrophoretic mobility supershift assay, epithelial cell, colorectal adenocarcinoma cell line, PMID 19782160
CDX2 interacts with MEX3A (physical association; CDX2 rna). anti tag coimmunoprecipitation, epithelial cell, kidney cell line, PMID 17267406
CDX2 interacts with MEX3B (physical association; CDX2 rna). anti tag coimmunoprecipitation, epithelial cell, kidney cell line, PMID 17267406
CDX2 interacts with PABPC1 (physical association; CDX2 rna). anti tag coimmunoprecipitation, epithelial cell, kidney cell line, PMID 17267406
MEX3C interacts with CDX2 (physical association; CDX2 rna). anti tag coimmunoprecipitation, epithelial cell, kidney cell line, PMID 17267406